Olfr1496 (MGI:MGI:3031330)
Organism: Mus musculus
Type: Gene Ontology causal activity model

Annotated activities:
- Or1s2 acts causally upstream of or within sensory perception of smell [sequence alignment: PMID 14611657]
- Or1s2 acts causally upstream of or within G protein-coupled receptor signaling pathway [sequence alignment: PMID 14611657]
- Or1s2 has olfactory receptor activity [sequence alignment: PMID 14611657]
Other statements:
- Or1s2 (located in membrane) [sequence alignment: PMID 14611657]